iECW_1372: Anaplerotic Reactions
Organism: Escherichia coli W
8 reactions and 10 genes.

1. Isocitrate lyase (ICL), EC 4.1.3.1
   Isocitrate → Glyoxylate + Succinate  (cytosol)
   Genes: aceA [ECW_m4374]
   Rhea 13248, 13245; KEGG R00479; MetaNetX MNXR100789

2. Malate synthase (MALS), EC 2.3.3.9
   Acetyl-CoA + Glyoxylate + H2O → CoA + H+ + L-Malate  (cytosol)
   Genes: aceB [ECW_m4373] or glcB [ECW_m3242]
   Rhea 18181, 18182; KEGG R00472; MetaNetX MNXR101347

3. Malic enzyme (NAD) (ME1), EC 1.1.1.38, 1.1.1.39
   L-Malate + NAD+ → CO2 + NADH + Pyruvate  (cytosol)
   Genes: maeA [ECW_m1607]
   Rhea 12655, 12654; KEGG R00214; MetaNetX MNXR101446

4. Malic enzyme (NADP) (ME2), EC 1.1.1.40
   L-Malate + NADP+ → CO2 + NADPH + Pyruvate  (cytosol)
   Genes: maeB [ECW_m2682]
   Rhea 18255, 18256; KEGG R00216; MetaNetX MNXR101443

5. Inorganic diphosphatase (PPA), EC 3.6.1.1
   H2O + Diphosphate → H+ + 2 Phosphate  (cytosol)
   Genes: surE [ECW_m2950] or ppa [ECW_m4588] or ppx [ECW_m2725]
   Rhea 24577, 24576; KEGG R00004; MetaNetX MNXR100808

6. Inorganic triphosphatase (PPA2), EC 3.6.1.25
   H2O + Inorganic triphosphate → H+ + Phosphate + Diphosphate  (cytosol)
   Genes: ppx [ECW_m2725] or surE [ECW_m2950]
   Rhea 14158, 14160; KEGG R00138; MetaNetX MNXR103069

7. Phosphoenolpyruvate carboxylase (PPC), EC 4.1.1.31
   CO2 + H2O + Phosphoenolpyruvate → H+ + Oxaloacetate + Phosphate  (cytosol)
   Genes: ppc [ECW_m4312]
   Rhea 23073, 23072; KEGG R00345; MetaNetX MNXR103096

8. Phosphoenolpyruvate carboxykinase (PPCK), EC 4.1.1.49
   ATP + Oxaloacetate → ADP + CO2 + Phosphoenolpyruvate  (cytosol)
   Genes: pck [ECW_m3658]
   Rhea 18620, 18618; KEGG R00341; MetaNetX MNXR103099

Genes: aceA, maeA, maeB, aceB, glcB, surE, ppa, ppx, ppc, pck